Organism: Homo sapiens

Regulation collected from pathway and interaction resources:
- STAT6 (Signal transducer and activator of transcription 6) induces transcription of [this gene product] [HOCOMOCO, TRRUST, DoRothEA confidence C; PMID 18342537]

Intercellular roles and location: cell surface, extracellular, intracellular, transmembrane

Target: SIDT1
Identifier: Q9NXL6
Protein name: SID1 transmembrane family member 1